Phospholipid metabolism in Synechococcus elongatus (strain ATCC 33912 / PCC 7942 / FACHB-805) (Anacystis nidulans R2)

Class: Lipid metabolism

Member: Phosphate acyltransferase, gene plsX (Synpcc7942_1454), UniProt Q31N85, EC 2.3.1.274
  a fatty acyl-[ACP] + phosphate = an acyl phosphate + holo-[ACP] [RHEA:42292]
  Location: Cytoplasm
  Evidence for the pathway: by sequence model
Member: Glycerol-3-phosphate acyltransferase, gene plsY (Synpcc7942_2057), UniProt Q31LI2, EC 2.3.1.275
  an acyl phosphate + sn-glycerol 3-phosphate = a 1-acyl-sn-glycero-3-phosphate + phosphate [RHEA:34075]
  Location: Cell inner membrane; Multi-pass membrane protein
  Evidence for the pathway: by sequence model
